Curated chemical-gene interactions, Comparative Toxicogenomics Database
Organism: Rattus norvegicus

The compound results in increased activity of protein:
- Ahr (PMID 25500124)

The compound results in increased expression of protein:
- Cyp1a1 (PMID 28104439)

Interactions in context:
- the compound promotes the reaction [Benzo(a)pyrene binds to AHR protein] (PMID 29471110)

Compound: benzo(c)chrysene (MeSH C110144)
